# GI‐530159
Type: synthetic organic

Targets:
- K2P10.1 [KCNK10] (activator; human; PMID 29150838)
- K2P2.1 [KCNK2] (activator; pEC50 6.1; human; PMID 29150838)